Lactose degradation in Streptococcus pyogenes serotype M28 (strain MGAS6180)

Class: Carbohydrate metabolism

Sub-pathway: D-galactose 6-phosphate and beta-D-glucose from lactose 6-phosphate
Step 1 of 1: 6-phospho-beta-galactosidase, gene lacG (M28_Spy1622), UniProt Q48RC8, EC 3.2.1.85
  a 6-phospho-beta-D-galactoside + H2O = D-galactose 6-phosphate + an alcohol [RHEA:24568]
  Evidence for the pathway: by sequence model
